Organism: Staphylococcus aureus (strain N315)

Sub-pathway: glutaryl-CoA from L-lysine
Step 6 of 6: Dihydrolipoyllysine-residue succinyltransferase component of 2-oxoglutarate dehydrogenase complex, gene odhB (SA1244), UniProt Q7A5N4, EC 2.3.1.61
  N(6)-[(R)-dihydrolipoyl]-L-lysyl-[protein] + succinyl-CoA = N(6)-[(R)-S(8)-succinyldihydrolipoyl]-L-lysyl-[protein] + CoA [RHEA:15213]
  Cofactors: (R)-lipoate
  Function: E2 component of the 2-oxoglutarate dehydrogenase (OGDH) complex which catalyzes the second step in the conversion of 2-oxoglutarate to succinyl-CoA and CO(2).

Pathway: L-lysine degradation via saccharopine pathway (amino-acid degradation) in Staphylococcus aureus (strain N315).
